Mir203 (MGI:MGI:2676878)
Organism: Mus musculus
Type: Gene Ontology causal activity model

Annotated activities:
- Mir203 acts causally upstream of or within cellular response to amino acid stimulus (occurs in liver) [direct assay: PMID 20548288]
- Mir203 acts causally upstream of or within sensory perception of sound [expression pattern: PMID 23646144]
- Mir203 acts causally upstream of or within miRNA-mediated post-transcriptional gene silencing (occurs in stomach; occurs in mesenchymal stem cell; input Barx1) [direct assay: PMID 21307095]
- Mir203 acts causally upstream of or within intestinal epithelial cell development (occurs in stomach; results in development of mesenchymal stem cell) [direct assay: PMID 21307095]